Phosphorylated zinc finger protein MSN2 (Zinc finger protein MSN2, MSN2, UniProt P33748)

Organism: Saccharomyces cerevisiae S288C
Modifications: Phosphate on MSN2

Regulation
Mitogen-activated protein kinase HOG1 activates (+) Phosphorylated zinc finger protein MSN2
Phosphorylated zinc finger protein MSN2 activates (+) Pheromone receptor transcription factor

Function
Positive transcriptional factor that acts as a component of the stress responsive system. Recognizes and binds to the stress response element (STRE) which is involved in the response to various forms of stress (heat, oxidative, osmotic, etc.). Involved in the regulation of the CTT1, DDR2, HSP12 genes. May be regulated via WHI2-PSR1 complex phosphatase activity. - UniProt